Neurosporene (cpd03216) in ModelSEED biochemistry

formula C40H58, charge 0, mass 538.0; SMILES CC(C)=CCC/C(C)=C/C=C/C(C)=C/C=C/C(C)=C/C=C/C=C(C)/C=C/C=C(\C)CC/C=C(\C)CCC=C(C)C; InChIKey ATCICVFRSJQYDV-XILUKMICSA-N

Synonyms: (6E,8E,10E,12E,14E,16E,18E,20E,22E,26E)-2,6,10,14,19,23,27,31-octamethyldotriaconta-2,6,8,10,12,14,16,18,20,22,26,30-dodecaene; 7,8-dihydro-psi,psi-carotene; all-trans neurosporene; all-trans-Neurosporene; all-trans-neurosporene

KEGG C05431; MetaCyc NEUROSPORENE; ChEBI 16833; BiGG neuspn

Formed in:
- O2 + zeta-Carotene + AH2 <=> 2 H2O + Neurosporene + A (rxn06790, EC 1.3.5.6, 1.3.99.26)
- 15-cis-Phytoene + 3 A <=> Neurosporene + 3 AH2 (rxn16537, EC 1.3.99.28)
- 15-cis-Phytoene + 3 Acceptor <=> Neurosporene + 3 Donor-H2 (rxn22686, EC 1.3.99.28)
- zeta-Carotene + Acceptor <=> Neurosporene + Donor-H2 (rxn24570, EC 1.3.99.-)
- O2 + zeta-Carotene + Donor-H2 <=> 2 H2O + Neurosporene + Acceptor (rxn28383, EC 1.14.99.30)
- zeta-Carotene <=> Neurosporene + H2 (rxn31262, EC 1.14.99.30)
- O2 + zeta-Carotene + reduced plastoquinone <=> 2 H2O + Neurosporene + oxidized plastoquinone (rxn34655)
- 15-cis-Phytoene + 3 Sulfur-Acceptors <=> 6 H+ + Neurosporene + 3 Donor-H2 (rxn49965)
- zeta-Carotene + Sulfur-Acceptors <=> 2 H+ + Neurosporene + Donor-H2 (rxn49968)
Consumed in:
- Neurosporene => alpha-Zeacarotene (rxn04769, EC 5.5.1.-, 5.5.1.18)
- O2 + Neurosporene + AH2 <=> 2 H2O + Lycopene + A (rxn06792, EC 1.3.5.6, 1.3.99.26)
- H+ + Neurosporene + A <=> beta-Zeacarotene + AH2 (rxn06793, EC 1.14.-.-)
- H2O + Neurosporene <=> Chloroxanthin (rxn07363, EC 4.2.1.131)
- Neurosporene => beta-Zeacarotene (rxn11625, EC 5.5.1.-, 5.5.1.19)
- Neurosporene + Acceptor <=> Lycopene + Donor-H2 (rxn22878, EC 1.3.99.-)
- O2 + Neurosporene + Donor-H2 <=> 2 H2O + Lycopene + Acceptor (rxn27472, EC 1.14.99.30)
- Neurosporene + H2 => zeta-Carotene (rxn31452)
- O2 + 2 H+ + Neurosporene + reduced plastoquinone <=> 2 H2O + Lycopene + oxidized plastoquinone (rxn34649)
- Neurosporene + ETR-Quinones <=> Lycopene + ETR-Quinols (rxn47303)
- Neurosporene + Sulfur-Acceptors <=> 2 H+ + Lycopene + Donor-H2 (rxn49971)